Organism: Loktanella vestfoldensis SKA53
Source: RegPrecise 3
Regulator type: RNA regulatory element
Size: 2 genes in 1 operons
Method: comparative genomics reconstruction; positions are relative to the first gene's start codon

Regulated operons:
- hupE-cobW. Element: GCACAACATGACGGC... at -323 (score 106). Genes: hupE (SKA53_10069): HupE-UreJ family cobalt transporter; cobW (SKA53_10074): CobW GTPase involved in cobalt insertion for B12 biosynthesis.

Regulon: Cobalamin regulon
Biological process: Cobalamin biosynthesis
Effector: Adenosylcobalamin
Regulator family: RF00174
Regulog: Cobalamin - Rhodobacterales
